A biochemical reaction

[Equation]
4alpha-Carboxy-5alpha-cholesta-8,24-dien-3beta-ol + NADP+ <=> Zymosterone + NADPH + H+ + CO2

[Compounds]
NADPH (C00005, C21H30N7O17P3)
NADP+ (C00006, C21H29N7O17P3)
CO2 (C00011, CO2)
H+ (C00080, H)
4alpha-Carboxy-5alpha-cholesta-8,24-dien-3beta-ol (C22112, C28H44O3)
Zymosterone (C22136, C27H42O)

[Substrate-product pairs]
4alpha-Carboxy-5alpha-cholesta-8,24-dien-3beta-ol / Zymosterone (RC03536)

[Pathways]
Steroid biosynthesis (map00100)
Metabolic pathways (map01100)
Biosynthesis of secondary metabolites (map01110)

[Modules]
Cholesterol biosynthesis, FPP => cholesterol (M00101)
Ergocalciferol biosynthesis, FPP => ergosterol/ergocalciferol (M00102)

This reaction is 4alpha-carboxy-5alpha-cholesta-8,24-dien-3beta-ol:NADP+ 3-oxidoreductase (decarboxylating).
KEGG reaction R12404

[Enzymes]
3beta-hydroxysteroid-4alpha-carboxylate 3-dehydrogenase (decarboxylating) (EC 1.1.1.170)

[Orthologs]
sterol-4alpha-carboxylate 3-dehydrogenase (decarboxylating) (NSDHL, ERG26, K07748): human NSDHL; budding yeast ERG26
